Pathway: glycerol degradation via glycerol kinase pathway
Organism: Leifsonia xyli subsp. xyli (strain CTCB07)

Class: Polyol metabolism

Sub-pathway: sn-glycerol 3-phosphate from glycerol
Step 1 of 1: Glycerol kinase, gene glpK (Lxx04420), UniProt Q6AGR0, EC 2.7.1.30
  glycerol + ATP = sn-glycerol 3-phosphate + ADP + H(+) [RHEA:21644]
  Regulation: Inhibited by fructose 1,6-bisphosphate (FBP).
  Function: Key enzyme in the regulation of glycerol uptake and metabolism. Catalyzes the phosphorylation of glycerol to yield sn-glycerol 3-phosphate.
  Evidence for the pathway: by sequence model
